Relations of Homo sapiens HCK in PhosphoSitePlus, through Pathway Commons

HCK changes the state of BCR [PMID 1374684, 1381348, 2466336, 2833705, 7543144, 7624799 and 160 more]; GRB2 [PMID 1374684, 1381348, 2466336, 2833705, 7543144, 7624799 and 146 more]; PLCG2 [PMID 1374684, 1381348, 2466336, 2833705, 7517665, 7543144 and 159 more]; STAT5A [PMID 7521688, 8977235, 9226159, 9573010, 9813040, 9864153 and 129 more]; STAT5B [PMID 7521688, 8977235, 9226159, 9864153, 11046040, 11751923 and 64 more].
HCK controls phosphorylation of ABL1 [PMID 8441409, 11847100, 12522270, 12644574, 15592455, 16076903 and 59 more]; ADAM15 [PMID 11741929]; ALOX5 [PMID 24860872]; BCR [PMID 8112292, 8622703, 8955135, 9178913, 9407116, 9747873 and 31 more]; ELMO1 [PMID 15592455, 15952790, 18662984, 24928514, 25332238, 26205662]; GRB2 [PMID 20554525, 20736484, 23438512, 24927040, 26103942, 33795832 and 2 more]; PLCG2 [PMID 12952950, 15184383, 15509800, 15592455, 16497976, 17239630 and 18 more]; RAPGEF1 [PMID 10318861, 12734187, 14551197, 15320955, 18957052, 20581864 and 6 more]; STAT5A [PMID 9573010, 9813040, 10803464, 10849428, 11046040, 11254359 and 123 more]; STAT5B [PMID 11046040, 11751923, 11875080, 12411494, 12456798, 12879454 and 58 more]; TBK1 [PMID 20090780, 28618271, 37989995]; TP73 [PMID 17535448].
HCK has its phosphorylation controlled by AXL [PMID 9822689, 10644735, 16464493, 16497976, 16946300, 17016520 and 55 more]; CHEK1 [PMID 9822689, 10644735, 16464493, 16497976, 16946300, 17016520 and 55 more]; CSK [PMID 1696179, 2415973, 7477410, 7730365, 9425276, 9742401 and 68 more].